Possible Mus musculus genes, matched automatically to the figure's text: Ace2, ras, Mtor

Caption: The figure shows how the pathogenesis of SARS-CoV-2 affects the microbiome. The diagram shows that in people already predisposed toward the disease due to age, comorbidities, and environmental factors like pollution, diet, and microbiome, the pathogenesis is facilitated due to prior downregulation of the ACE2 receptor, which is the major receptor for SARS-CoV-2 entry into the lung epithelia. On viral entry, ACE2 is further downregulated and initiates a cascade of events like dysregulation of RAS, slows conversion of AngII to Ang 1-7, upregulation of the ACE-Ang-II-AT1R axis (indicated by *** in the figure) and downregulation of the ACE-2-Ang-(1-7)-Mas axis (indicated by * in the figure), leading to clinical symptoms like an increase in blood pressure, imbalance of fluids and electrolytes, oxidative stress, vascular permeability alterations, and eventually increase in inflammation leading to the cytokine storm accentuated by the activation of NF-κβ, MAPK pathway, and finally leading to lung damage. Downregulation of ACE2 also leads to the absence of the tryptophan transporter B°AT1 leading to the inhibition of tryptophan uptake, which consequently leads to the reduction of the mTOR pathway, impaired expression of antimicrobial peptides (AMPs), and increase in autophagy leading to diarrhea and dysbiosis of the microbiome. Microbiome dysbiosis in COVID-19 has been found to be characterized by the upsurge of certain taxa and decrease of others, as indicated in .
Paper: Role of the Microbiome in the Pathogenesis of COVID-19. Rituparna De, et al. Front Cell Infect Microbiol. 2022;12:736397. PMC9009446, F1
Pathway figure: The Microbiome in the Pathogenesis of COVID-19
